CYP2E1
Type: protein
Organism: Homo sapiens
Identifier: P05181
Protein name: Cytochrome P450 2E1

Curated causal relations that act on it:
HBA1 (Hemoglobin subunit alpha) up-regulates the activity of CYP2E1 (indirect).
  Evidence (PMID 19325051; Homo sapiens, hepatocyte; Regulation): Hemoglobin dramatically stimulated CYP 2E1 activity but not the protein expression in quercetin- and ethanol-cotreated hepatocytes.

HBB (Hemoglobin subunit beta) up-regulates the activity of CYP2E1 (indirect).
  Evidence (PMID 19325051; Homo sapiens, hepatocyte; Regulation): Hemoglobin dramatically stimulated CYP 2E1 activity but not the protein expression in quercetin- and ethanol-cotreated hepatocytes.